MetaCyc pathway: fluorene degradation II

3 reactions in ModelSEED biochemistry, ordered through shared intermediates.

1. rxn03723 | RXN-2482.c | 2 NADH + O2 + Fluorene => 2 NAD + (+)-(1R,2S)-cis-3,4-Dihydroxy-3,4-dihyd | EC 1.14.-.-, 1.14.12.12
2. rxn11654 | fluorene,NADH:oxygen oxidoreductase | NADH + O2 + H+ + Fluorene => H2O + NAD + 9-Fluorenol | EC 1.14.-.-, 1.14.12.-, 1.14.12.12
3. rxn43662 | unnamed reaction | NADH + O2 + H+ + Fluorene => NAD

Classes: Fluorene Degradation; Aromatic Compound Degradation; Degradation/Utilization/Assimilation